Organism: Plasmodium falciparum 3D7
Source: Malaria Parasite Metabolic Pathways (MPMP)

Roles in the map and the genes that fill them:
- PF3D7_0810600: ATP-dependent RNA helicase dbp1, putative
- PF3D7_0103600: ATP-dependent DNA/RNA helicase psh1
- PF3D7_0315100
- PF3D7_1107300: polyadenylate-binding protein-interacting protein 1, putative
- PF3D7_1342000: 40S ribosomal protein S6
- PF3D7_0209800
- PF3D7_0517700
- PF3D7_1451100: elongation factor 2
- PF3D7_1445900: ATP-dependent RNA helicase ddx17
- PF3D7_1110200: pre-mRNA-processing factor 6, putative
- PF3D7_0415900
- PF3D7_1439100: DEAD/DEAH box helicase, putative
- PF3D7_1224300: polyadenylate-binding protein 1, putative
- PF3D7_0719600
- PF3D7_0821300: ATP-dependent RNA helicase dhx36, putative
- PF3D7_1419100: ATP-dependent RNA helicase ddx55
- PF3D7_0917600: pre-mRNA-splicing factor ATP-dependent RNA helicase PRP43, putative
- PF3D7_1031500
- PF3D7_1030100: pre-mRNA-splicing factor ATP-dependent RNA helicase PRP22, putative
- PF3D7_1364300: pre-mRNA-splicing factor ATP-dependent RNA helicase PRP16
- PF3D7_0827000: ATP-dependent RNA helicase DBP10, putative
- PF3D7_0602100
- PF3D7_0728000: eukaryotic translation initiation factor 2 subunit alpha, putative
- PF3D7_1232100: 60 kDa chaperonin
- PF3D7_1015600: heat shock protein 60
- PF3D7_0527900
- PF3D7_0622200: tRNA-2-methylthio-n(6)-dimethylallyladenosine synthase
- PF3D7_1013100: U3 small nucleolar RNA-associated protein 13, putative
- PF3D7_0615500: cdc2-related protein kinase 5
- PF3D7_1448000: U3 small nucleolar RNA-associated protein 12, putative
- PF3D7_1140500
- PF3D7_0920900: U4/U6 snRNA-associated-splicing factor, putative
- PF3D7_1223800: citrate/oxoglutarate carrier protein, putative
- PF3D7_0821600: polyribonucleotide 5'-hydroxyl-kinase clp1, putative
- PF3D7_0508200: longevity-assurance (LAG1) protein, putative
- PF3D7_1403700: translocation associated membrane protein, putative
- PF3D7_1467500: DNA/RNA-binding protein KIN17, putative
- PF3D7_0933000: cstf domain-containing protein, putative
- PF3D7_0521700: ATP-dependent RNA helicase ddx1, putative
- PF3D7_0920800: inosine-5'-monophosphate dehydrogenase
- PF3D7_1433500
- PF3D7_0520100: protein phosphatase PPM9, putative
- PF3D7_1105700: tRNA-splicing ligase RTCB
- PF3D7_0521500: ribosomal large subunit pseudouridylate synthase, putative
- PF3D7_1012600: GMP synthase [glutamine-hydrolyzing]
- PF3D7_0206500: conserved Plasmodium protein, unknown function
- PF3D7_1139300: ap2 domain transcription factor ap2-g5, putative
- PF3D7_0521300: zinc finger protein, putative
- PF3D7_0918900: gamma-glutamylcysteine synthetase
- PF3D7_0729400: ribosome biogenesis protein BRX1 homolog, putative
- PF3D7_1015800: ribonucleoside-diphosphate reductase small chain, putative
- PF3D7_1366500: nucleoside diphosphate kinase
- PF3D7_1405600: ribonucleoside-diphosphate reductase small chain, putative
- PF3D7_0504400: ATP-dependent helicase, putative
- PF3D7_1437200: ribonucleoside-diphosphate reductase large subunit, putative
- PF3D7_0509400
- PF3D7_1134700: DNA-directed RNA polymerase I subunit RPA2, putative
- PF3D7_1307600: DNA-directed RNA polymerase subunit alpha, putative
- PF3D7_1143300: DNA-directed RNA polymerases I and III subunit RPAC1, putative
- PF3D7_1329000: DNA-directed RNA polymerase III subunit RPC1, putative
- PF3D7_1206600: DNA-directed RNA polymerase III subunit RPC2, putative
- PF3D7_0318200: DNA-directed RNA polymerase II subunit RPB1
- PF3D7_0215700: DNA-directed RNA polymerase II subunit RPB2
- PF3D7_1037100: pyruvate kinase 2, pyrkii
- PF3D7_0923000: DNA-directed RNA polymerase II subunit RPB3
- PF3D7_1220100: pre-mRNA-processing factor 17, putative
- PF3D7_0308600: pre-mRNA-processing factor 19, putative
- PF3D7_0110400: DNA-directed RNA polymerase II subunit RPB9, putative
- PF3D7_0605600: nucleoside diphosphate kinase, putative
- PF3D7_1415200: DNA-directed RNA polymerases I and III subunit RPAC2, putative
- PF3D7_0206600: DNA-directed RNA polymerase III subunit RPC10, putative
- PF3D7_1010200: DNA2/NAM7 helicase, putative
- PF3D7_0310500
- PF3D7_1227100
- PF3D7_1202000: ATP-dependent DNA/RNA helicase PSH2
- PF3D7_1106600: DEAD/DEAH box helicase, putative
- PF3D7_0317000: proteasome subunit alpha type-3, putative
- PF3D7_0508700: pre-mRNA-processing ATP-dependent RNA helicase PRP5, putative
- PF3D7_0504200: ATP-dependent RNA helicase ddx27, putative
- PF3D7_0304700: conserved Plasmodium protein, unknown function
- PF3D7_0720000: exosome complex component CSL4, putative
- PF3D7_1445200: ATP-dependent RNA helicase MAK5, putative
- PF3D7_0507600: protein caf40, putative
- PF3D7_0903400: ATP-dependent RNA helicase ddx60, putative
- PF3D7_1357700
- PF3D7_0524000
- PF3D7_1308200: carbamoyl phosphate synthetase
- PF3D7_1020700: histone acetyltransferase, putative
- PF3D7_0703900: conserved Plasmodium membrane protein, unknown function
- PF3D7_1317900: nucleolar complex protein 4, putative
- PF3D7_1420400: glycine--tRNA ligase
- PF3D7_1347200: nucleoside transporter 1, NT1
- PF3D7_1449700
- PF3D7_1333600: U3 small nucleolar RNA-associated protein 4, putative
- PF3D7_1010600
- PF3D7_1212700: eukaryotic translation initiation factor 3 subunit A, putative
- PF3D7_1468700
- PF3D7_1410600: eukaryotic translation initiation factor 2 subunit gamma, putative
- PF3D7_1003500: 40S ribosomal protein S20e, putative
- PF3D7_0918300
- PF3D7_0813900: 40S ribosomal protein S16, putative
- PF3D7_1206700: eukaryotic translation initiation factor 5, putative
- PF3D7_0217800: 40S ribosomal protein S26
- PF3D7_0815600: eukaryotic translation initiation factor 3 subunit G, putative
- PF3D7_1474900: trailer hitch homolog, putative
- PF3D7_1308900: mRNA-decapping enzyme 2, putative
- PF3D7_1209200: U6 snRNA-associated Sm-like protein LSm7, putative
- PF3D7_0320800: ATP-dependent RNA helicase DDX6
- PF3D7_1124400: U6 snRNA-associated Sm-like protein LSm1, putative
- PF3D7_1435700
- PF3D7_1032100: mRNA-decapping enzyme subunit 1, putative
- PF3D7_0811300
- PF3D7_1103800: CCR4-NOT transcription complex subunit not1-g, putative
- PF3D7_1417200: CCR4-NOT transcription complex subunit not1, putative
- PF3D7_1325000: U6 snRNA-associated Sm-like protein LSm6, putative
- PF3D7_1459700: pyridoxal 5'-phosphate synthase, putative
- PF3D7_1235300: CCR4-NOT transcription complex subunit 4, putative
- PF3D7_1106300

The pathway described above is: Predicted protein-protein interactions of plausible stress helicases

Category: Genetic Information Processing > Replication
